EC 4.3.2.3: ureidoglycolate lyase (BRENDA)
Reaction: (S)-ureidoglycolate = glyoxylate + Urea
Class: Lyases > Carbon-nitrogen lyases > Amidine-lyases
Synonyms: PAL, lyase, ureidoglycolate, ureidoglycolatase, ureidoglycolase, ureidoglycolate hydrolase, UGL, peptidylglycine alpha-amidating monooxygenase, PAM, (-)-ureidoglycolate urea-lyase, peptidyl-alpha-hydroxyglycine alpha-amidating lyase, allA, YbbT, ureidoglycolate urea-lyase, ureidoglycolate lyase, ureidoglycolate lyase, releasing urea, DAL3, YIR032C
BRENDA pathways: allantoin degradation
KEGG pathways: Purine metabolism
MetaCyc pathways: allantoin degradation to glyoxylate I; allantoin degradation to glyoxylate III

Protein:
- Candida tropicalis, Sardinops melanostictus, Rhodobacter capsulatus, Enterobacter cloacae, Streptomyces viridiviolaceus, Pseudomonas aeruginosa, Cyberlindnera jadinii, Saccharomyces cerevisiae, Rattus norvegicus, Bos taurus, Gallus gallus, Platyrrhini, Mycobacterium intracellulare, Burkholderia cepacia [Takada 1987, Takada 1986, Kaspari 1986, Machida 1982, Elzainy 1982, Trijbels 1967, Choi 1966, Fujiwara 1995, Yamaguchi 1997, Yoo 1991, Falkinham 1983, McIninch 2003, De 2006]
- L. cv. Great Northern; Phaseolus vulgaris [Munoz 2006]
- O157:H7 EDL933; Escherichia coli O157:H7 EDL933 [Raymond 2005]
- W200; Mycobacterium scrofulaceum, Mycobacterium scrofulaceum W200 [Falkinham 1983]
- chickpea; Cicer arietinum [Munoz 2001]
- french bean; Phaseolus vulgaris [Wells 1991]
- mackerel; Scomber japonicus [Takada 1986]
- allA (P63486) (O157:H7 EDL933); Escherichia coli [Raymond 2005]
- allA (P63486) (gene allA); Escherichia coli [Percudani 2013]
- DAL3 (P32459) (gene dal3); Saccharomyces cerevisiae [Percudani 2013]

Natural substrates and products:
- (S)-ureidoglycolate -> glyoxylate + urea; Burkholderia cepacia, Cicer arietinum, Escherichia coli, Escherichia coli O157:H7 EDL933, Rattus norvegicus [McIninch 2003, Munoz 2001, Raymond 2005, De 2006]
- (S)-ureidoglycolate -> glyoxylate + urea (nickel-dependent urea-release activity); Escherichia coli, Saccharomyces cerevisiae [Percudani 2013]
- ureidoglycolate -> ?; Pseudomonas aeruginosa [Trijbels 1967]
- ureidoglycolate -> ? (enzyme is involved in allantoin degradation); Rattus norvegicus [Fujiwara 1995]
- ureidoglycolate -> ? (enzyme is involved in degradation of xanthine); Streptomyces viridiviolaceus [Elzainy 1982]
- ureidoglycolate -> ? (enzyme is involved in purine degradation); Rhodobacter capsulatus, Enterobacter cloacae [Kaspari 1986, Machida 1982]
- ureidoglycolate -> ? (induced by urate); Candida tropicalis [Takada 1987]
- ureidoglycolate -> glyoxylate + urea; Phaseolus vulgaris [Munoz 2006]

Substrates and products:
- recombinant enzyme from Escherichia coli is unable to release ammonia directly from ureidoglycolate; Escherichia coli [Percudani 2013]
- (S)-benzoyl-alpha-hydroxyglycine -> glyoxylate + benzamide (2% of activity with (S)-ureidoglycolate); Burkholderia cepacia [McIninch 2003]
- (S)-cinnamoyl-alpha-hydroxyglycine -> glyoxylate + cinnamamide (5.5% of activity with (S)-ureidoglycolate); Burkholderia cepacia [McIninch 2003]
- 1-naphtylacetyl-alpha-hydroxyglycine -> glyoxylate + 1-naphtaleneacetamide (2.3% of activity with (S)-ureidoglycolate); Burkholderia cepacia [McIninch 2003]
- 3-phenylpropionyl-alpha-hydroxyglycine -> glyoxylate + 3-phenylpropylacetamide (1.0% of activity with (S)-ureidoglycolate); Burkholderia cepacia [McIninch 2003]
- 4'-methoxyphenylacetyl-alpha-hydroxyglycine -> glyoxylate + 4'-methoxyphenylacetamide (1.3% of activity with (S)-ureidoglycolate); Burkholderia cepacia [McIninch 2003]
- 4'-nitrophenylacetyl-alpha-hydroxyglycine -> glyoxylate + 4'-nitrophenylacetamide (0.5% of activity with (S)-ureidoglycolate); Burkholderia cepacia [McIninch 2003]
- benzoyl-alpha-hydroxyglycine -> glyoxylate + benzamide; Burkholderia cepacia [McIninch 2003]
- cinnamoyl-alpha-hydroxyglycine -> glyoxylate + cinnamamide; Burkholderia cepacia [McIninch 2003]
- phenylacetyl-alpha-hydroxyglycine -> glyoxylate + phenylacetamide (0.8% of activity with (S)-ureidoglycolate); Burkholderia cepacia [McIninch 2003]
- ureidoglycolate -> glyoxylate + urea; Candida tropicalis, Scomber japonicus, Sardinops melanostictus, Rhodobacter capsulatus, Enterobacter cloacae, Streptomyces viridiviolaceus, Cyberlindnera jadinii, Saccharomyces cerevisiae, Rattus norvegicus, Gallus gallus, Bos taurus, Platyrrhini, Mycobacterium intracellulare, Mycobacterium scrofulaceum, Mycobacterium scrofulaceum W200 [Takada 1987, Takada 1986, Kaspari 1986, Machida 1982, Elzainy 1982, Choi 1966, Fujiwara 1995, Yamaguchi 1997, Yoo 1991, Falkinham 1983]
- ureidoglycolate -> glyoxylate + urea (r); Pseudomonas aeruginosa [Trijbels 1967]

Metals and ions:
- Ca2+; Rattus norvegicus [De 2006]
- Co2+; Phaseolus vulgaris [Munoz 2006]
- Fe2+ (activates); Candida tropicalis [Takada 1987]
- Fe3+; Rattus norvegicus [De 2006]
- Mg2+; Phaseolus vulgaris [Munoz 2006]
- Mg2+ (activation); Cicer arietinum [Munoz 2001]
- Mn2+ (2fold increase in activity); Cicer arietinum [Munoz 2001]
- Mn2+ (activates); Candida tropicalis, Sardinops melanostictus [Takada 1987, Takada 1986]
- Ni2+ (activates); Candida tropicalis [Takada 1987]
- Ni2+ (nickel-dependent urea-release activity); Escherichia coli, Saccharomyces cerevisiae [Percudani 2013]
- Zn2+; Rattus norvegicus [De 2006]
- Zn2+ (activation); Cicer arietinum [Munoz 2001]

Activators (+):
- L-asparagine; Phaseolus vulgaris [Munoz 2006]

Inhibitors (-):
- Acetopyruvate; Burkholderia cepacia [McIninch 2003]
- benzoylpyruvate; Burkholderia cepacia [McIninch 2003]
- Cd2+; Pseudomonas aeruginosa [Trijbels 1967]
- Cu2+; Pseudomonas aeruginosa [Trijbels 1967]
- EDTA; Rattus norvegicus [De 2006]
- EDTA (10 mM, complete inhibition, activity can be restored by Mn2+ and Co2+, slightly by Zn2+); Phaseolus vulgaris [Munoz 2006]
- EDTA (complete inhibition); Saccharomyces cerevisiae [Percudani 2013]
- EDTA (complete inhibition, 50% of activity is restored after removal of EDTA, addition of Mn2+, Zn2+ or Mg2+ recover the activity to the initial levels); Cicer arietinum [Munoz 2001]
- EDTA (complete inhibition, the activity can only be rescued by an excess of Ni2+ ions, not by other metal ions, i.e. Ca2+, Co2+, Cu2+, Mg2+, Mn2+, Zn2+, and Fe2+); Escherichia coli [Percudani 2013]
- EGTA; Rattus norvegicus [De 2006]
- Fe2+ (strong inactivation); Cicer arietinum [Munoz 2001]
- maleamic acid; Burkholderia cepacia [McIninch 2003]
- N-acetylphenylpyruvate; Burkholderia cepacia [McIninch 2003]
- Ni2+; Pseudomonas aeruginosa [Trijbels 1967]
- Ni2+ (strong inactivation); Cicer arietinum [Munoz 2001]
- o-phenanthroline; Rattus norvegicus [De 2006]
- Pb2+; Pseudomonas aeruginosa [Trijbels 1967]
- phosphate; Pseudomonas aeruginosa [Trijbels 1967]
- Zn2+; Pseudomonas aeruginosa [Trijbels 1967]

Ki:
- 0.0000022 mM for benzoylpyruvate (30°C, pH 7.0); Burkholderia cepacia [McIninch 2003]
- 0.00056 mM for Acetopyruvate (30°C, pH 7.0); Burkholderia cepacia [McIninch 2003]
- 0.0012 mM for N-acetylphenylpyruvate (30°C, pH 7.0); Burkholderia cepacia [McIninch 2003]
- 11.6 mM for maleamic acid (30°C, pH 7.0); Burkholderia cepacia [McIninch 2003]

KM:
- 0.006 mM for (-)-ureidoglycolate (30°C, pH 7.8, in the presence of 0.5 mM Mn2+); Cicer arietinum [Munoz 2001]
- 0.024 mM for phenylacetyl-alpha-hydroxyglycine (30°C, pH 7.0); Burkholderia cepacia [McIninch 2003]
- 0.025 mM for cinnamoyl-alpha-hydroxyglycine (30°C, pH 7.0); Burkholderia cepacia [McIninch 2003]
- 0.028 mM for 4-methoxyphenylacetyl-alpha-hydroxyglycine (30°C, pH 7.0); Burkholderia cepacia [McIninch 2003]
- 0.03 mM for 1-naphtylacetyl-alpha-hydroxyglycine (30°C, pH 7.0); Burkholderia cepacia [McIninch 2003]
- 0.04 mM for 3-phenylpropionyl-alpha-hydroxyglycine (30°C, pH 7.0); Burkholderia cepacia [McIninch 2003]
- 0.09 mM for 4'-nitrophenylacetyl-alpha-hydroxyglycine (30°C, pH 7.0); Burkholderia cepacia [McIninch 2003]
- 0.09 mM for benzoyl-alpha-hydroxyglycine (30°C, pH 7.0); Burkholderia cepacia [McIninch 2003]
- 0.33 mM for ureidoglycolate; Sardinops melanostictus [Takada 1986]
- 0.5 mM for (S)-ureidoglycolate (30°C, pH 7.0); Burkholderia cepacia [McIninch 2003]
- 0.65 mM for ureidoglycolate; Rattus norvegicus [De 2006]
- 13.9 mM for ureidoglycolate; Bos taurus [Yamaguchi 1997]
- 17 mM for ureidoglycolate; Rattus norvegicus [Fujiwara 1995, Yamaguchi 1997]
- 3.9 mM for ureidoglycolate (50 mM Tes, pH 7.8, 0.5 mM MnSO4, 3 mM phenylhydrazine); Phaseolus vulgaris [Munoz 2006]
- 4.5 mM for ureidoglycolate; Platyrrhini [Yamaguchi 1997]

kcat:
- 0.018 s-1 for ureidoglycolate (50 mM Tes, pH 7.8, 0.5 mM MnSO4, 3 mM phenylhydrazine); Phaseolus vulgaris [Munoz 2006]

Specific activity:
- 191 µmol/min/mg; Rattus norvegicus [Fujiwara 1995]
- 3.92 µmol/min/mg; Burkholderia cepacia [McIninch 2003]
- 4.439 µmol/min/mg (50 mM Tes, pH 7.8, 0.5 mM MnSO4, 3 mM phenylhydrazine); Phaseolus vulgaris [Munoz 2006]
- 8.6 µmol/min/mg; Cicer arietinum [Munoz 2001]

Function:
- the AllA structure reveals two gracious small barrel (cupin) folds; Escherichia coli [Percudani 2013]
- malfunction (DAL3 deletion abolishes the activity on ureidoglycolate); Saccharomyces cerevisiae [Percudani 2013]

Expression:
- up-regulated (the locus encoding the enzyme is expressed under anaerobiosis and nitrogen starvation); Escherichia coli [Percudani 2013]

Localisation:
- cytosol; Rattus norvegicus [Fujiwara 1995]
- mitochondrion; Rattus norvegicus [Fujiwara 1995, Yamaguchi 1997]
- peroxisome; Scomber japonicus, Sardinops melanostictus [Takada 1986]
- peroxisome (detoxification of the reaction product glyoxylate in the peroxisomes by the malate synthase reaction); Candida tropicalis [Takada 1987]

Source tissue:
- all tissues; Phaseolus vulgaris [Munoz 2006]
- adrenal gland; Rattus norvegicus [Fujiwara 1995]
- brain; Rattus norvegicus [Fujiwara 1995]
- cardiac muscle; Rattus norvegicus [Fujiwara 1995]
- gingiva; Rattus norvegicus [Yamaguchi 1997]
- HEK-293 PEAKrapid cell; Rattus norvegicus [De 2006]
- kidney; Rattus norvegicus [Fujiwara 1995, Yamaguchi 1997]
- liver; Scomber japonicus, Sardinops melanostictus, Rattus norvegicus [Takada 1986, Fujiwara 1995, Yamaguchi 1997]
- lung; Rattus norvegicus [Fujiwara 1995]
- pancreas; Rattus norvegicus [Fujiwara 1995]
- parotid gland; Rattus norvegicus [Yamaguchi 1997]
- pod (developing pods); Cicer arietinum [Munoz 2001]
- sublingual gland; Rattus norvegicus [Yamaguchi 1997]
- submandibular gland; Rattus norvegicus [Fujiwara 1995, Yamaguchi 1997]
- tongue; Rattus norvegicus [Yamaguchi 1997]

Variants:
- S767A (mutant is engineered to lack the N-glycosylation site at Asn765); Rattus norvegicus [De 2006]
- Y582F (mutant is engineered for analysing the role of the thyrosine residues for the activity of the enzyme); Rattus norvegicus [De 2006]
- Y595F (mutant is engineered for analysing the role of the thyrosine residues for the activity of the enzyme); Rattus norvegicus [De 2006]
- Y654F (mutant is engineered for analysing the role of the thyrosine residues for the activity of the enzyme); Rattus norvegicus [De 2006]

Subunits:
- x * 21727, calculation from nucleotide sequence; Saccharomyces cerevisiae [Yoo 1991]
- dimer (2 * 33000, SDS-PAGE); Rattus norvegicus [Fujiwara 1995]
- dimer (2 * 64000, SDS-PAGE); Sardinops melanostictus [Takada 1986]
- hexamer (6 * 31000, SDS-PAGE); Cicer arietinum [Munoz 2001]
- hexamer (6 * 38000, SDS-PAGE); Phaseolus vulgaris [Munoz 2006]

Molecular weight:
- 121000 Da (sucrose density gradient centrifugation); Sardinops melanostictus [Takada 1986]
- 180000 Da (gel filtration); Cicer arietinum [Munoz 2001]
- 21727 Da (x * 21727, calculation from nucleotide sequence); Saccharomyces cerevisiae [Yoo 1991]
- 240000 Da (SDS-PAGE); Phaseolus vulgaris [Munoz 2006]
- 31000 Da (6 * 31000, SDS-PAGE); Cicer arietinum [Munoz 2001]
- 33000 Da (2 * 33000, SDS-PAGE); Rattus norvegicus [Fujiwara 1995]
- 38000 Da (6 * 38000, SDS-PAGE); Phaseolus vulgaris [Munoz 2006]
- 64000 Da; Rattus norvegicus, Bos taurus, Platyrrhini [Yamaguchi 1997]
- 64000 Da (2 * 64000, SDS-PAGE); Sardinops melanostictus [Takada 1986]
- 64000 Da (sucrose density gradient centrifugation); Rattus norvegicus [Fujiwara 1995]

pH optimum:
- 7-8; Cicer arietinum [Munoz 2001]
- 7.3; Saccharomyces cerevisiae [Choi 1966]
- 7.5; Sardinops melanostictus, Platyrrhini [Takada 1986, Yamaguchi 1997]
- 7.8; Cyberlindnera jadinii, Rattus norvegicus, Phaseolus vulgaris [Choi 1966, Fujiwara 1995, Munoz 2006]
- 7.8 (activity assay); Rattus norvegicus [De 2006]
- 8; Rattus norvegicus, Bos taurus [Yamaguchi 1997]

pH range:
- 6-9; Phaseolus vulgaris [Munoz 2006]
- 6-9 (pH 6.0: about 40% of maximal activity, pH 9.0: about 20% of maximal activity); Saccharomyces cerevisiae [Choi 1966]
- 6.5-8.6 (pH 6.5: about 50% of maximal activity, pH 8.6: about 40% of maximal activity); Cyberlindnera jadinii [Choi 1966]

Temperature optimum:
- 37 °C (activity assay); Rattus norvegicus [De 2006]
- 50-60 °C; Phaseolus vulgaris [Munoz 2006]
- 70 °C (and above, chemical instability of ureidoglycolate at higher temperatures); Cicer arietinum [Munoz 2001]

Temperature range:
- 30-70 °C (approx. 30% of maximal activity at 40°C); Cicer arietinum [Munoz 2001]

Thermal stability:
- 70 °C (15 min, in presence of Mn2+, complete inactivation); Pseudomonas aeruginosa [Trijbels 1967]
- 80 °C (no loss of activity after 60 min in the presence of Mn2+); Cicer arietinum [Munoz 2001]
- 90 °C (complete loss of activity after 40 min in the presence of Mn2+); Cicer arietinum [Munoz 2001]

Storage:
- -20°C, 10 mM Tris-HCl, pH 8.0, 0.1 M NaCl, 10% glycerol, stable for at least 3 months; Sardinops melanostictus [Takada 1986]
- -20°C, stable for 3 months; Rattus norvegicus [Fujiwara 1995]

Crystal structure:
- 1.7 A resolution, sitting drops method; Escherichia coli [Raymond 2005]

Cloning:
- expression as a C-terminal His6-tag fusion protein; Escherichia coli [Raymond 2005]
- gene allA, encoded in the ALL locus; Escherichia coli [Percudani 2013]
- gene DAL3, the DAL metabolic gene cluster, the so called degradation of allantoin locus, is located on chromosome IX; Saccharomyces cerevisiae [Percudani 2013]
- into the pCIS vector for transfection of CHO cells; Rattus norvegicus [De 2006]

Purification:
- ammonium sulfate precipitation, gel filtration, heat treatment, hydrophobic interaction chromatography, immunoaffinity chromatography; Phaseolus vulgaris [Munoz 2006]
- ammonium sulfate, gel filtration, heat treatment, ion exchange, electrophoresis; Cicer arietinum [Munoz 2001]
- DEAE-Sephacel, oxamate affinity, Superose; Burkholderia cepacia [McIninch 2003]
- liver enzyme; Rattus norvegicus [Fujiwara 1995]
- Ni-NTA affinity chromatography; Escherichia coli [Raymond 2005]
- partial; Gallus gallus, Bos taurus, Rhodobacter capsulatus, Platyrrhini [Yamaguchi 1997]

Names used:
- (-)-ureidoglycolate urea-lyase; Cicer arietinum [Munoz 2001]
- allA; Escherichia coli [Raymond 2005, Percudani 2013]
- DAL3; Saccharomyces cerevisiae [Percudani 2013]
- PAL; Rattus norvegicus [De 2006]
- PAM; Rattus norvegicus [De 2006]
- peptidyl-alpha-hydroxyglycine alpha-amidating lyase; Rattus norvegicus [De 2006]
- peptidylglycine alpha-amidating monooxygenase; Rattus norvegicus [De 2006]
- UGL; Burkholderia cepacia, Rattus norvegicus [McIninch 2003, De 2006]
- ureidoglycolate hydrolase; Escherichia coli [Raymond 2005]
- ureidoglycolate lyase; Rattus norvegicus [De 2006]
- ureidoglycolate lyase, releasing urea; Escherichia coli, Saccharomyces cerevisiae [Percudani 2013]
- ureidoglycolate urea-lyase; Phaseolus vulgaris [Munoz 2006]
- YbbT; Escherichia coli [Raymond 2005]
- YIR032C (UniProt); Saccharomyces cerevisiae [Percudani 2013]

References:
[Takada 1987] Takada, Y.; Tsukiji, N. Peroxisomal localization and activation by bivalent metal ions of ureidoglycolate lyase, the enzyme involved in urate degradation in Candida tropicalis (1987), J. Bacteriol., 169, 2284-2286.
[Takada 1986] Takada, Y.; Noguchi, T. Ureidoglycollate lyase, a new metalloenzyme of peroxisomal urate degradation in marine fish liver (1986), Biochem. J., 235, 391-397.
[Kaspari 1986] Kaspari, H.; Busse, W. Oxidative degradation of purines by the facultative phototrophic bacterium Rhodopseudomonas capsulata (1986), Arch. Microbiol., 144, 67-70.
[Machida 1982] Machida, Y.; Nakanishi, T. Aerobic degradation of purines by Enterobacter cloacae (1982), Agric. Biol. Chem., 46, 2135-2136.
[Elzainy 1982] Elzainy, T.A.; El-Awamry, Z.A. Utilization and degradation of xanthine by Streptomyces viridiviolaceus (1982), Zentralbl. Mikrobiol., 137, 133-137.
[Trijbels 1967] Trijbels, F.; Vogels, G.D. Allantoate and ureidoglycolate degradation by Pseudomonas aeruginosa (1967), Biochim. Biophys. Acta, 132, 115-126.
[Choi 1966] Choi, K.S.; Lee, K.W.; Roush, A.H. The assay of yeast ureidoglycolatase (1966), Anal. Biochem., 17, 413-422.
[Fujiwara 1995] Fujiwara, S.; Noguchi, T. Degradation of purines: only ureidoglycollate lyase out of four allantoin-degrading enzymes is present in mammals (1995), Biochem. J., 312, 315-318.
[Yamaguchi 1997] Yamaguchi, Y. Ureidoglycollate lyase (1997), J. Kyushu Dent. Soc., 51, 29-40.
[Wells 1991] Wells, X.E.; Lees, E.M. Ureidoglycolate amidohydrolase from developing French bean fruits (Phaseolus vulgaris [L.].) (1991), Arch. Biochem. Biophys., 287, 151-159.
[Yoo 1991] Yoo, H.; Cooper, T.G. The ureidoglycollate hydrolase (DAL3) gene in Saccharomyces cerevisiae (1991), Yeast, 7, 693-698.
[Falkinham 1983] Falkinham, J.O.; George, K.L.; Parker, B.C.; Gruft, H. Uric acid utilization by Mycobacterium intracellulare and Mycobacterium scrofulaceum isolates (1983), J. Bacteriol., 155, 36-39.
[McIninch 2003] McIninch, J.K.; McIninch, J.D.; May, S.W. Catalysis, stereochemistry, and inhibition of ureidoglycolate lyase (2003), J. Biol. Chem., 278, 50091-50100.
[Munoz 2001] Munoz, A.; Piedras, P.; Aguilar, M.; Pineda, M. Urea is a product of ureidoglycolate degradation in chickpea. Purification and characterization of the ureidoglycolate urea-lyase (2001), Plant Physiol., 125, 828-834.
[Munoz 2006] Munoz, A.; Raso, M.J.; Pineda, M.; Piedras, P. Degradation of ureidoglycolate in French bean (Phaseolus vulgaris) is catalysed by a ubiquitous ureidoglycolate urea-lyase (2006), Planta, 224, 175-184.
[Raymond 2005] Raymond, S.; Tocilj, A.; Ajamian, E.; Li, Y.; Hung, M.; Matte, A.; Cygler, M. Crystal structure of ureidoglycolate hydrolase (AllA) from Escherichia coli O157:H7 (2005), Proteins, 61, 454-459.
[De 2006] De, M.; Bell, J.; Blackburn, N.J.; Mains, R.E.; Eipper, B.A. Role for an essential tyrosine in peptide amidation (2006), J. Biol. Chem., 281, 20873-20882.
[Percudani 2013] Percudani, R.; Carnevali, D.; Puggioni, V. Ureidoglycolate hydrolase, amidohydrolase, lyase: how errors in biological databases are incorporated in scientific papers and vice versa (2013), Database (Oxford), 2013, bat071.